methylswertianin
Mus musculus, Comparative Toxicogenomics Database, MeSH C550914

Methylswertianin results in increased expression of:
- Insr, Irs1 (PMID 19962285)

Methylswertianin results in decreased activity of protein:
- Gck (PMID 19962285)
